OSM: innate immunity interactions
Curated in InnateDB. Organism: Homo sapiens.

- OSM interacts with EGR1 (physical association; OSM dna). chromatin immunoprecipitation assay, prostate cancer cell line, PMID 19032775